Left side:
- 2-[(3S)-3-carboxy-3-(methylamino)propyl]-L-histidyl-[translation elongation factor 2]: GENERIC:10170; reactive part 2-[(3S)-3-carboxy-3-(methylamino)propyl]-L-histidine residue (CHEBI:82693)
- S-adenosyl-L-methionine [S-adenosyl-L-methionine zwitterion]: CHEBI:59789; formula C15H23N6O5S, charge 1; SMILES C[S+](CC[C@H]([NH3+])C(=O)[O-])C[C@H]1O[C@@H](n2cnc3c(N)ncnc32)[C@H](O)[C@@H]1O
Right side:
- 2-[(3S)-3-carboxy-3-(dimethylamino)propyl]-L-histidyl-[translation elongation factor 2]: GENERIC:10171; reactive part 2-[(3S)-3-carboxy-3-(dimethylamino)propyl]-L-histidine residue (CHEBI:82695)
- S-adenosyl-L-homocysteine [S-adenosyl-L-homocysteine zwitterion]: CHEBI:57856; formula C14H20N6O5S, charge 0; SMILES Nc1ncnc2c1ncn2[C@@H]1O[C@H](CSCC[C@H]([NH3+])C(=O)[O-])[C@@H](O)[C@H]1O
- H(+) [hydron]: CHEBI:15378; formula H, charge 1; SMILES [H+]
Reaction SMILES (left to right): *N[C@@H](CC1=CNC(CC[C@H]([NH2+]C)C(=O)[O-])=N1)C(*)=O.C[S+](CC[C@H]([NH3+])C(=O)[O-])C[C@H]1O[C@@H](N2C=NC3=C2N=CN=C3N)[C@H](O)[C@@H]1O>>*N[C@@H](CC1=CNC(CC[C@@H](C(=O)[O-])[NH+](C)C)=N1)C(*)=O.NC1=NC=NC2=C1N=CN2[C@@H]1O[C@H](CSCC[C@H]([NH3+])C(=O)[O-])[C@@H](O)[C@H]1O.[H+]
Status: approved, chemically balanced.

Literature: PMID:20873788, PMID:3042777, PMID:15485916, PMID:3346227

These participants make up RHEA:36423: 2-[(3S)-3-carboxy-3-(methylamino)propyl]-L-histidyl-[translation elongation factor 2] + S-adenosyl-L-methionine = 2-[(3S)-3-carboxy-3-(dimethylamino)propyl]-L-histidyl-[translation elongation factor 2] + S-adenosyl-L-homocysteine + H(+)
Cross-references: MetaCyc RXN-11374; KEGG R08468
Comment: RHEA:36423 part of RHEA:36415
